RHEA:15249: gallate 1-beta-glucosyltransferase

Enzyme classification: EC 2.4.1.136, gallate 1-beta-glucosyltransferase
Equation: 3,4,5-trihydroxybenzoate + UDP-alpha-D-glucose = 1-O-galloyl-beta-D-glucose + UDP
Left side:
- 3,4,5-trihydroxybenzoate [gallate]: CHEBI:16918; formula C7H5O5, charge -1; SMILES O=C([O-])c1cc(O)c(O)c(O)c1
- UDP-alpha-D-glucose [UDP-α-D-glucose(2−)]: CHEBI:58885; formula C15H22N2O17P2, charge -2; SMILES O=c1ccn([C@@H]2O[C@H](COP(=O)([O-])OP(=O)([O-])O[C@H]3O[C@H](CO)[C@@H](O)[C@H](O)[C@H]3O)[C@@H](O)[C@H]2O)c(=O)[nH]1
Right side:
- 1-O-galloyl-beta-D-glucose [1-O-galloyl-β-D-glucose]: CHEBI:15834; formula C13H16O10, charge 0; SMILES O=C(O[C@@H]1O[C@H](CO)[C@@H](O)[C@H](O)[C@H]1O)c1cc(O)c(O)c(O)c1
- UDP [UDP(3−)]: CHEBI:58223; formula C9H11N2O12P2, charge -3; SMILES O=c1ccn([C@@H]2O[C@H](COP(=O)([O-])OP(=O)([O-])[O-])[C@@H](O)[C@H]2O)c(=O)[nH]1
Reaction SMILES (left to right): O=C([O-])C1=CC(O)=C(O)C(O)=C1.O=C1C=CN([C@@H]2O[C@H](COP(=O)([O-])OP(=O)([O-])O[C@H]3O[C@H](CO)[C@@H](O)[C@H](O)[C@H]3O)[C@@H](O)[C@H]2O)C(=O)N1>>O=C(O[C@@H]1O[C@H](CO)[C@@H](O)[C@H](O)[C@H]1O)C1=CC(O)=C(O)C(O)=C1.O=C1C=CN([C@@H]2O[C@H](COP(=O)([O-])OP(=O)([O-])[O-])[C@@H](O)[C@H]2O)C(=O)N1
Status: approved, chemically balanced.
Gene Ontology function: GO:0047913 gallate 1-beta-glucosyltransferase activity
Cross-references: MetaCyc GALLATE-1-BETA-GLUCOSYLTRANSFERASE-RXN; KEGG R03297

Enzymes curated in Swiss-Prot (3 proteins, 2 organisms):
- Punica granatum (Pomegranate): UGT84A24, Gallate 1-beta-glucosyltransferase 84A24 (A0A193AU77; experimental; PMID:27227328); UGT84A23, Gallate 1-beta-glucosyltransferase 84A23 (A0A193AUF6; experimental; PMID:27227328)
- Quercus robur (English oak): UGT84A13, Gallate 1-beta-glucosyltransferase (V5LLZ9; experimental; PMID:24412325)

Literature: PMID:24412325
